Androgens
Macaca fascicularis, Comparative Toxicogenomics Database, MeSH D000728

Androgens affects the expression of mRNA:
- GPX5 (PMID 1386734)
